KIFC3 Promotes Proliferation, Migration, and Invasion in Colorectal Cancer via PI3K/AKT/mTOR Signaling Pathway
KIFC3 Promotes Proliferation, Migration, and Invasion in Colorectal Cancer via PI3K/AKT/mTOR Signaling Pathway. Huiling Liao, et al. Front Genet. 2022;13:848926. PMC9257096, F5

KEGG pathway and GO enrichment analyses of KIFC3-associated genes. (A) The network chart of KEGG pathway. (B) The network chart of GO enrichment in biological processes. (C) The network chart of GO enrichment in cell component. (D) The network chart of GO enrichment in molecular function.
